The Divalent and Trivalent Cation-transporting Monoterpenoid, Hinokitiol (Hinokitiol) Family (TC 1.D.79)

Transporter Classification Database family. Class 1: Channels/Pores; subclass 1.D: Non-Ribosomally Synthesized Channels.

The Divalent and Trivalent Cation-transporting Monoterpenoid, Hinokitiol (Hinokitiol) Family

The hydrophobic cyclic ketol, hinokitiol, probably forms a channel capable of transporting a variety of di- and trivalent cations including Fe2+, Fe3+, Mn2+, Co2+, Ni2+ Zn2+ and Cu2+. However, under physiological conditions, iron is preferentially transported, and cellular levels of the other ions are not affected (Grillo et al. 2017). Hinokitiol is a natural monoterpenoid found in the wood of trees in the family Cupressaceae. It is a tropolone derivative and one of the thujaplicins. It has a 7 membered aromatic ring with a keto group in position 1, a hydroxyl goup at position 2, three conjugated ring double carbon-carbon bonds, and an isopropane sustituent at postion 4. It is a broad spectrum metallophore.

Cioffi et al. 2015 reported correction of iron transport defects by adding hinokitiol to yeast cells. Hinokitiol can harness ion gradients to restore iron transport into, within, and/or out of cells. The same compound promotes gut iron absorption in DMT1-deficient rats and ferroportin-deficient mice, as well as hemoglobinization in DMT1- and mitoferrin-deficient zebrafish. Thus, this compound provides a general mechanism for small molecule-mediated site- and direction-selective restoration of iron transport.